almorexant
Type: synthetic organic

Targets:
OX1 receptor [HCRTR1] (antagonist; pKB 7.8; human; PMID 24376396)
OX1 receptor [HCRTR1] (antagonist; pKi 8.3-8.5; human; PMID 19542319, 20404073, 28663311)
OX1 receptor [Hcrtr1] (antagonist; pKB 7.6; mouse; PMID 24376396)
OX1 receptor [Hcrtr1] (antagonist; pKB 7.9; rat; PMID 24376396)
OX1 receptor [Hcrtr1] (antagonist; pKB 8.2; rat; PMID 28663311)
OX2 receptor [HCRTR2] (antagonist; pKi 8.6-9.4; human; PMID 19751316, 19542319, 20404073, 28663311)
OX2 receptor [Hcrtr2] (antagonist; pKB 8.2; mouse; PMID 24376396)
OX2 receptor [Hcrtr2] (antagonist; pKB 8.9; rat; PMID 24376396)
OX2 receptor [HCRTR2] (antagonist; pKB 8.9; human; PMID 24376396)
OX2 receptor [Hcrtr2] (antagonist; pKB 9.3; rat; PMID 28663311)